Pathway: dUMP biosynthesis
Organism: Pyrococcus horikoshii (strain ATCC 700860 / DSM 12428 / JCM 9974 / NBRC 100139 / OT-3)

Class: Pyrimidine metabolism

Sub-pathway: dUMP from dCTP (dUTP route)
Step 1 of 2: dCTP deaminase, gene dcd (PH1997), UniProt O57706, EC 3.5.4.13
  dCTP + H2O + H(+) = dUTP + NH4(+) [RHEA:22680]
  Evidence for the pathway: by sequence model
